A compound

Properties
Formula: (CH2O)n

This compound is Paraformaldehyde.
KEGG compound C12942

Comment
polymer of Formaldehyde
Same as: D01494

Cross-references
CAS: 30525-89-4
PubChem: 583331
ChEBI: 31962
NIKKAJI: J209.233F
